SynGO synapse annotation of Epha3
Organism: Mus musculus
Type: Gene Ontology causal activity model
Rationale: Fig. 6: colocalization of EPHA3 with VGAT but not with gephyrin. Note: EPHA3 is localized ro presynaptic compartment of inhibitory synapses. 25/4/2017 Pim - Literal: "To better define the presynaptic versus postsynaptic localization for NCAM, PSA, and EphA3 at inhibitory synapses, double immunofluorescence staining was performed using antibodies to NCAM, PSA, or EphA3 and either VGAT (inhibitory presynaptic) or gephyrin (inhibitory postsynaptic) in WT cingulate cortex (layer II/III) at P21." ... "Taken together, these results are consistent with colocalization of EphA3, PSA, and NCAM140/180 at presynaptic perisomatic synaptic terminals and neuropil of GABAergic interneurons. A small amount of NCAM and PSA may additionally be present at inhibitory postsynaptic sites." - This protein has TM domain. These data are not able to resolve the plasma membrane ane therefore I did not suggest "integral component of presynaptic plasma membrane". Experimental description: Experiment of brain slices staining are made with mice brain Litereal fro m M&M "Immunofluorescence Staining Mice were anesthetized, perfused transcardially with 4% paraformaldehyde (PFA), and processed for staining"

Annotated activities:
1. activity of Epha3 [PMID 22275477]
   occurs in: presynapse (part of GABA-ergic synapse (part of cerebral cortex)) [PMID 22275477]

Gene products: Epha3